Pathway figure: VEGF/VEGFR signaling under pathological conditions
Paper: Vascular endothelial growth factor signaling in health and disease: from molecular mechanisms to therapeutic perspectives. Chunsik Lee, et al. Signal Transduct Target Ther. 2025;10(NA). PMC12086256, F9
Text mining of the figure suggests these Homo sapiens genes: VEGFA, VEGFB, PIGF, VEGFC, SRC, MMP9

Caption: VEGF/VEGFR signaling under pathological conditions. The diverse roles of VEGF ligands and their receptors drive pathological processes, including tumor angiogenesis, cardiovascular diseases, ocular diseases, and metabolic/immune-related/reproductive disorders. Key molecular interactions and downstream signaling pathways are upregulated or dysregulated in disease states, thereby promoting cell survival, migration, and proliferation. These pathways highlight the therapeutic potential of targeting VEGF/VEGFR signaling across various disease contexts. ATH atherosclerosis, MI myocardial ischemia, DR diabetic retinopathy, AMD age-related macular degeneration, FA fatty acid, NAFLD non-alcoholic fatty liver disease, RA rheumatoid arthritis, PE pre-eclampsia, EM endometriosis. Created in BioRendender.com
